Biotin biosynthesis in Leptospira biflexa serovar Patoc (strain Patoc 1 / ATCC 23582 / Paris)

Class: Cofactor biosynthesis

Sub-pathway: biotin from 7,8-diaminononanoate
Step 2 of 2: Biotin synthase, gene bioB (LEPBI_I0828), UniProt B0SLQ3, EC 2.8.1.6
  (4R,5S)-dethiobiotin + (sulfur carrier)-SH + 2 reduced [2Fe-2S]-[ferredoxin] + 2 S-adenosyl-L-methionine = (sulfur carrier)-H + biotin + 2 5'-deoxyadenosine + 2 L-methionine + 2 oxidized [2Fe-2S]-[ferredoxin] [RHEA:22060]
  Cofactors: [4Fe-4S] cluster, [2Fe-2S] cluster
  Evidence for the pathway: by sequence model
